Organism: Bos taurus (Bovine)

Sub-pathway: sn-glycerol 3-phosphate from glycerol
Step 1 of 1: Glycerol kinase, gene GK, UniProt Q0IID9, EC 2.7.1.30
  glycerol + ATP => sn-glycerol 3-phosphate + ADP + H(+) [RHEA:21644]
  Location: Mitochondrion outer membrane; Single-pass membrane protein. Nucleus. Cytoplasm, cytosol
  Evidence for the pathway: by similarity
Step 1 of 1: Glycerol kinase 5, gene GK5, UniProt Q08D86, EC 2.7.1.30
  glycerol + ATP => sn-glycerol 3-phosphate + ADP + H(+) [RHEA:21644]
  Location: Cytoplasm
  Function: Skin-specific kinase that plays a key role in glycerol metabolism, catalyzing its phosphorylation to produce sn-glycerol 3-phosphate. Involved in skin-specific regulation of sterol regulatory element-binding protein (SREBP) processing and lipid biosynthesis.
  Evidence for the pathway: by similarity

Sub-pathway: glycerone phosphate from sn-glycerol 3-phosphate (aerobic route)
Step 1 of 1: Glycerol-3-phosphate dehydrogenase, mitochondrial, gene GPD2, UniProt A6QLU1, EC 1.1.5.3
  a quinone + sn-glycerol 3-phosphate => dihydroxyacetone phosphate + a quinol [RHEA:18977]
  Cofactors: FAD
  Regulation: Calcium-binding enhance the activity of the enzyme.
  Location: Mitochondrion
  Function: Calcium-responsive mitochondrial glycerol-3-phosphate dehydrogenase which seems to be a key component of the pancreatic beta-cell glucose-sensing device.

Pathway: glycerol degradation via glycerol kinase pathway (polyol metabolism) in Bos taurus (Bovine).
